cyclopropanated methoxy-meroacid ACP (2 cyclopropane rings) (cpd15985) in ModelSEED biochemistry

formula C69H131N2O8PRS, charge -1, mass 1179.0

BiGG mmeroacidcyc2ACP

Formed in:
- S-Adenosyl-L-methionine + cyclopropanated methoxy-meroacid ACP (1 cyclopropane ring) <=> S-Adenosyl-homocysteine + H+ + cyclopropanated methoxy-meroacid ACP (2 cyclopropane rings) (rxn10629)
Consumed in:
- AMP + 2 H+ + cyclopropanated methoxy-meroacid ACP (2 cyclopropane rings) <=> ACP + cyclopropanated methoxy-meroacid AMP (2 cyclopropane rings) (rxn10661)